Implications of a ‘Third Signal’ in NK Cells
Implications of a ‘Third Signal’ in NK Cells. Mohamed Khalil, et al. Cells. 2021 Aug;10(8):1955. PMC8393955, F6

NK cell ‘third signal’ occurs via IL-12 family cytokines and their receptors. Schematic of downstream signaling of the IL-12 family cytokines with their respective transcriptional outcomes. IL-12 consists of p35 and p40 subunits, that activate the IL-12 receptor leading to JAK2/Tyk2 phosphorylation and phosphorylation of Stat4, which can then dimerize and enter the nucleus. IL-23 is composed of p19 and p40 subunits, which activate the IL-23 receptor leading to phosphorylation of JAK2/Tyk2 and signaling via STAT. IL-27 is composed of p28 and Epstein-Barr Virus-Induced 3 (EBI3) subunits and activates the IL-23 receptor leading to phosphorylation of JAK1/2 and Tyk2 and signaling via STAT. IL-35 is composed of p35 and EBI3 subunits and activates the IL-35 receptor leading to phosphorylation of JAK1/2 and Tyk2 and STAT signaling. IL-39 is composed of p19 and EBI3 and activates the IL-35 receptor leading to STAT signaling. Finally, IL-18R does not belong to the IL-12R family but plays a vital role in activating NK cells when co-stimulated with IL-12. Activation via IL-18R leads to the MyD88-dependent signaling pathway.

Candidate Homo sapiens genes, from OCR of the figure and alias matching: TAB2, TAB1, MYD88, IRAK4, TRAF6, IL12RB2, JAK2, STAT4, IL12RB1, TYK2, TNF, CCR3, CCR4, CCR5, IL23R, EBI3, RORC, RORA, JAK1, CXCL9, CXCL10
